TPP regulon
Clostridium beijerincki NCIMB 8052, RegPrecise 3

Biological process: Thiamine biosynthesis
Effector: Thiamine pyrophosphate
Regulator family: RF00059
Regulog: TPP - Clostridiaceae
Regulator type: RNA regulatory element
Size: 12 genes in 4 operons
Method: comparative genomics reconstruction; positions are relative to the first gene's start codon

Regulated operons:
- thiT. Element: TATAATGTGCTAGGG... at -157 (score 71.9). Genes: thiT (Cbei_0066): Substrate-specific component ThiT of thiamin ECF transporter.
- thiW-thiD-thiC-thiM-thiE. Element: ATTGAATAACTAGGG... at -301 (score 68.2). Genes: thiW (Cbei_4491): Substrate-specific component ThiW of predicted thiazole ECF transporter; thiD (Cbei_4490): Phosphomethylpyrimidine kinase (EC 2.7.4.7); thiC (Cbei_4489): Thiamine biosynthesis protein ThiC; thiM (Cbei_4488): Hydroxyethylthiazole kinase (EC 2.7.1.50); thiE (Cbei_4487): Thiamin-phosphate pyrophosphorylase (EC 2.5.1.3).
- thiF-thiE. Element: TAAAAGGCTAGGGGT... at -294 (score 76.7). Genes: thiF (Cbei_0647): Sulfur carrier protein adenylyltransferase ThiF; thiE (Cbei_0648): Thiamin-phosphate pyrophosphorylase (EC 2.5.1.3).
- tenA-thiZ-thiX-thiY. Element: ACGAGCACTAGGGGA... at -189 (score 72.4). Genes: tenA (Cbei_2088): Thiaminase II (EC 3.5.99.2); thiZ (Cbei_2089): Thiamin ABC transporter, ATPase component; thiX (Cbei_2090): Thiamin ABC transporter, transmembrane component; thiY (Cbei_2091): Thiamin ABC transporter, substrate-binding component.
